Rex regulon
Lactobacillus brevis ATCC 367, RegPrecise 3

Biological process: Energy metabolism
Effector: NADH
Regulator family: Rex
Regulator locus tag: LVIS_0616
Regulog: Rex - Lactobacillaceae
Regulator type: Transcription factor
Regulation mode: repressor
Size: 6 genes in 6 operons
Method: comparative genomics reconstruction; positions are relative to the first gene's start codon

Regulated operons:
- rex. Site: TTGCAAATTCTTTCACAA at -137 (score 4.4). Genes: rex (LVIS_0616): Redox-sensitive transcriptional regulator Rex.
- adhB2. Site: TTGTGAATATTATATCAA at -36 (score 5.2). Genes: adhB2 (LVIS_0911): Alcohol dehydrogenase (EC 1.1.1.1), Zn-dependent.
- gldA. Site: TTGTGAAAATAATCACGA at -37 (score 5.3). Genes: gldA (LVIS_2165): Glycerol dehydrogenase (EC 1.1.1.6).
- adhB1. Site: TTGTGCAAAATTTCACTT at -79 (score 4.8). Genes: adhB1 (LVIS_1019): Alcohol dehydrogenase (EC 1.1.1.1), Zn-dependent.
- noxE. Site: TTGTGAAAATTATCTCAA at -44 (score 5.4). Genes: noxE (LVIS_1558): NADH oxidase (EC 1.6.99.3).
- adhE. Sites: TTGTGATTTTTTTAACAT at -105 (score 5); TCGTGAAGAAGTTAACAA at -47 (score 4.8). Genes: adhE (LVIS_0119): Alcohol dehydrogenase (EC 1.1.1.1), Fe-dependent; Acetaldehyde dehydrogenase (EC 1.2.1.10).
